(R)-pantothenate biosynthesis in Chlorobaculum tepidum (strain ATCC 49652 / DSM 12025 / NBRC 103806 / TLS) (Chlorobium tepidum)

Class: Cofactor biosynthesis

Sub-pathway: (R)-pantoate from 3-methyl-2-oxobutanoate
Step 1 of 2: 3-methyl-2-oxobutanoate hydroxymethyltransferase, gene panB (CT1341), UniProt Q8KCS2, EC 2.1.2.11
  (6R)-5,10-methylene-5,6,7,8-tetrahydrofolate + 3-methyl-2-oxobutanoate + H2O = 2-dehydropantoate + (6S)-5,6,7,8-tetrahydrofolate [RHEA:11824]
  Cofactors: Mg(2+)
  Location: Cytoplasm
  Evidence for the pathway: by sequence model

Sub-pathway: beta-alanine from L-aspartate
Step 1 of 1: Aspartate 1-decarboxylase, gene panD (CT0252), UniProt Q8KFS0, EC 4.1.1.11
  L-aspartate + H(+) = beta-alanine + CO2 [RHEA:19497]
  Cofactors: pyruvate
  Location: Cytoplasm
  Function: Catalyzes the pyruvoyl-dependent decarboxylation of aspartate to produce beta-alanine.
  Evidence for the pathway: by sequence model

Sub-pathway: (R)-pantothenate from (R)-pantoate and beta-alanine
Step 1 of 1: Pantothenate synthetase, gene panC (CT1647), UniProt Q8KBY5, EC 6.3.2.1
  (R)-pantoate + beta-alanine + ATP = (R)-pantothenate + AMP + diphosphate + H(+) [RHEA:10912]
  Location: Cytoplasm
  Function: Catalyzes the condensation of pantoate with beta-alanine in an ATP-dependent reaction via a pantoyl-adenylate intermediate.
  Evidence for the pathway: by sequence model
